Organism: Shewanella oneidensis (strain ATCC 700550 / JCM 31522 / CIP 106686 / LMG 19005 / NCIMB 14063 / MR-1)

Sub-pathway: L-histidine from 5-phospho-alpha-D-ribose 1-diphosphate
Step 1 of 9: ATP phosphoribosyltransferase, gene hisG (SO_2074), UniProt Q8EFB0, EC 2.4.2.17
  1-(5-phospho-beta-D-ribosyl)-ATP + diphosphate = 5-phospho-alpha-D-ribose 1-diphosphate + ATP [RHEA:18473]
  Cofactors: Mg(2+)
  Regulation: Feedback inhibited by histidine.
  Location: Cytoplasm
  Evidence for the pathway: by sequence model
Step 2 of 9: Histidine biosynthesis bifunctional protein HisIE, gene hisI (SO_2067), UniProt Q8EFB6, EC 3.5.4.19, 3.6.1.31
  1-(5-phospho-beta-D-ribosyl)-ATP + H2O = 1-(5-phospho-beta-D-ribosyl)-5'-AMP + diphosphate + H(+) [RHEA:22828]
  1-(5-phospho-beta-D-ribosyl)-5'-AMP + H2O = 1-(5-phospho-beta-D-ribosyl)-5-[(5-phospho-beta-D-ribosylamino)methylideneamino]imidazole-4-carboxamide [RHEA:20049]
  Location: Cytoplasm
  Evidence for the pathway: by sequence model
Step 3 of 9: Histidine biosynthesis bifunctional protein HisIE, gene hisI (SO_2067), UniProt Q8EFB6, EC 3.5.4.19, 3.6.1.31
  1-(5-phospho-beta-D-ribosyl)-ATP + H2O = 1-(5-phospho-beta-D-ribosyl)-5'-AMP + diphosphate + H(+) [RHEA:22828]
  1-(5-phospho-beta-D-ribosyl)-5'-AMP + H2O = 1-(5-phospho-beta-D-ribosyl)-5-[(5-phospho-beta-D-ribosylamino)methylideneamino]imidazole-4-carboxamide [RHEA:20049]
  Location: Cytoplasm
  Evidence for the pathway: by sequence model
Step 4 of 9: 1-(5-phosphoribosyl)-5-[(5-phosphoribosylamino)methylideneamino] imidazole-4-carboxamide isomerase, gene hisA (SO_2069), UniProt Q8EFB5, EC 5.3.1.16
  1-(5-phospho-beta-D-ribosyl)-5-[(5-phospho-beta-D-ribosylamino)methylideneamino]imidazole-4-carboxamide = 5-[(5-phospho-1-deoxy-D-ribulos-1-ylimino)methylamino]-1-(5-phospho-beta-D-ribosyl)imidazole-4-carboxamide [RHEA:15469]
  Location: Cytoplasm
  Evidence for the pathway: by sequence model
Step 5 of 9: Imidazole glycerol phosphate synthase subunit HisF, gene hisF (SO_2068), UniProt Q8CX42, EC 4.3.2.10
  5-[(5-phospho-1-deoxy-D-ribulos-1-ylimino)methylamino]-1-(5-phospho-beta-D-ribosyl)imidazole-4-carboxamide + L-glutamine = D-erythro-1-(imidazol-4-yl)glycerol 3-phosphate + 5-amino-1-(5-phospho-beta-D-ribosyl)imidazole-4-carboxamide + L-glutamate + H(+) [RHEA:24793]
  Location: Cytoplasm
  Function: IGPS catalyzes the conversion of PRFAR and glutamine to IGP, AICAR and glutamate. The HisF subunit catalyzes the cyclization activity that produces IGP and AICAR from PRFAR using the ammonia provided by the HisH subunit.
  Evidence for the pathway: by sequence model
Step 5 of 9: Imidazole glycerol phosphate synthase subunit HisH, gene hisH (SO_2070), UniProt Q8EFB4, EC 4.3.2.10, 3.5.1.2
  5-[(5-phospho-1-deoxy-D-ribulos-1-ylimino)methylamino]-1-(5-phospho-beta-D-ribosyl)imidazole-4-carboxamide + L-glutamine = D-erythro-1-(imidazol-4-yl)glycerol 3-phosphate + 5-amino-1-(5-phospho-beta-D-ribosyl)imidazole-4-carboxamide + L-glutamate + H(+) [RHEA:24793]
  L-glutamine + H2O = L-glutamate + NH4(+) [RHEA:15889]
  Location: Cytoplasm
  Evidence for the pathway: by sequence model
Step 6 of 9: Histidine biosynthesis bifunctional protein HisB, gene hisB (SO_2071), UniProt Q8EFB3, EC 3.1.3.15, 4.2.1.19
  D-erythro-1-(imidazol-4-yl)glycerol 3-phosphate = 3-(imidazol-4-yl)-2-oxopropyl phosphate + H2O [RHEA:11040]
  L-histidinol phosphate + H2O = L-histidinol + phosphate [RHEA:14465]
  Cofactors: Mg(2+), Zn(2+)
  Location: Cytoplasm
  Evidence for the pathway: by sequence model
Step 7 of 9: Histidinol-phosphate aminotransferase, gene hisC (SO_2072), UniProt Q8EFB2, EC 2.6.1.9
  L-histidinol phosphate + 2-oxoglutarate = 3-(imidazol-4-yl)-2-oxopropyl phosphate + L-glutamate [RHEA:23744]
  Cofactors: pyridoxal 5'-phosphate
  Evidence for the pathway: by sequence model
Step 8 of 9: Histidine biosynthesis bifunctional protein HisB, gene hisB (SO_2071), UniProt Q8EFB3, EC 3.1.3.15, 4.2.1.19
  D-erythro-1-(imidazol-4-yl)glycerol 3-phosphate = 3-(imidazol-4-yl)-2-oxopropyl phosphate + H2O [RHEA:11040]
  L-histidinol phosphate + H2O = L-histidinol + phosphate [RHEA:14465]
  Cofactors: Mg(2+), Zn(2+)
  Location: Cytoplasm
  Evidence for the pathway: by sequence model
Step 9 of 9: Histidinol dehydrogenase, gene hisD (SO_2073), UniProt Q8EFB1, EC 1.1.1.23
  L-histidinol + 2 NAD(+) + H2O = L-histidine + 2 NADH + 3 H(+) [RHEA:20641]
  Cofactors: Zn(2+)
  Evidence for the pathway: by sequence model

Pathway: L-histidine biosynthesis (amino-acid biosynthesis) in Shewanella oneidensis (strain ATCC 700550 / JCM 31522 / CIP 106686 / LMG 19005 / NCIMB 14063 / MR-1).
